TM9SF3: innate immunity interactions
Curated in InnateDB. Organism: Homo sapiens.

- ADRB2 interacts with TM9SF3 (physical association). coimmunoprecipitation, epithelial cell, embryonic kidney cell line, PMID 23798571; affinity chromatography technology, PMID 23798571
- Complex of 28 interactors (physical association). anti tag coimmunoprecipitation, epithelial cell, embryonic kidney cell line, PMID 21903422